Asoprisnil (USAN/INN)
KEGG drug D02996

## Properties
- Formula: C28H35NO4
- Exact mass: 449.2566
- Mol weight: 449.58

## Efficacy
- Replenisher (hormone)

## Targets
- NR3C3 (PGR)

## Pathways of the targets
- Oocyte meiosis (hsa04114)
- Progesterone-mediated oocyte maturation (hsa04914)
- Estrogen signaling pathway (hsa04915)

## Classification
- Target-based classification of drugs > Nuclear receptors > Estrogen like receptors > 3-Ketosteroid receptor > NR3C3 (PGR)

## Comment
- Selective progesterone receptor modulator
- Treatment of endometriosis and uterine fibroids, Possible adjunct to hormone replacement therapy

## Cross-references
- CAS: 199396-76-4
- PubChem: 17397152
- PDB-CCD: AS0[PDBj]
- LigandBox: D02996
- NIKKAJI: J2.307.050B
